MNXR122603: RXN-9049.c

Reaction: S-adenosyl-L-homocysteine (MNXM1102167) + desoxyhemigossypol-6-methyl ether (MNXM11344) + H(+) (MNXM1) = S-adenosyl-L-methionine (MNXM1363767) + desoxyhemigossypol (MNXM8535)
Mass and charge balanced.
Compounds:
- S-adenosyl-L-homocysteine (MNXM1102167; chebi:57856), C14H20N6O5S, charge 0, SMILES NC1=NC=NC2=C1N=CN2[C@@H]1O[C@H](CSCC[C@H]([NH3+])C(=O)[O-])[C@@H](O)[C@H]1O
- desoxyhemigossypol-6-methyl ether (MNXM11344; metacycM:CPD-9528), C16H18O3, charge 0, SMILES COC1=C(C(C)C)C2=CC(C)=CC3=C2C(=C1O)CO3
- H(+) (MNXM1; mnx:PROTON), H, charge 1, SMILES [H+]
- S-adenosyl-L-methionine (MNXM1363767; chebi:59789), C15H23N6O5S, charge 1, SMILES C[S+](CC[C@H]([NH3+])C(=O)[O-])C[C@H]1O[C@@H](N2C=NC3=C2N=CN=C3N)[C@H](O)[C@@H]1O
- desoxyhemigossypol (MNXM8535; metacycM:CPD-9524), C15H16O3, charge 0, SMILES CC1=CC2=C3C(=C1)C(C(C)C)=C(O)C(O)=C3CO2
EC numbers: 2.1.1; 2.1.1.-

The same reaction in each source database:
- MetaCyc RXN-9049: S-adenosyl-L-methionine + desoxyhemigossypol => H+ + desoxyhemigossypol-6-methyl ether + S-adenosyl-L-homocysteine
- ModelSEED rxn25327 (RXN-9049.c): S-Adenosyl-L-methionine + desoxyhemigossypol = S-Adenosyl-homocysteine + H+ + desoxyhemigossypol-6-methyl ether
